Type: chemical
Organism: Homo sapiens

Targets:
- [this chemical] down-regulates the quantity of SLC2A2 by chemical inhibition. PMID 9421374

Regulator: streptozocin
Identifier: CHEBI:9288